# S100a10
Organism: Mus musculus
Protein name: Protein S100-A10

Ligands in cell-cell communication lists:
- Arachidonic acid: listed by MEBOCOST; metabolite receptor